Organism: Methanopyrus kandleri (strain AV19 / DSM 6324 / JCM 9639 / NBRC 100938)

Sub-pathway: FAD from FMN
Step 1 of 1: FAD synthase, gene ribL (MK0578), UniProt Q8TXT2, EC 2.7.7.2
  FMN + ATP + H(+) = FAD + diphosphate [RHEA:17237]
  Cofactors: a divalent metal cation
  Function: Catalyzes the transfer of the AMP portion of ATP to flavin mononucleotide (FMN) to produce flavin adenine dinucleotide (FAD) coenzyme.
  Evidence for the pathway: by sequence model

Pathway: FAD biosynthesis (cofactor biosynthesis) in Methanopyrus kandleri (strain AV19 / DSM 6324 / JCM 9639 / NBRC 100938).
